Ortholog: serine/threonine-protein phosphatase 6 regulatory ankyrin repeat subunit B
KEGG ortholog K15503
Symbol: ANKRD44

Functional classification
- KEGG Orthology (KO) > Brite Hierarchies > Protein families: metabolism > Protein phosphatases and associated proteins
- KEGG Orthology (KO) > Brite Hierarchies > Protein families: genetic information processing > DNA repair and recombination proteins
- Protein phosphatases and associated proteins > Protein serine/threonine phosphatases > Phosphoprotein phosphatases (PPPs) > Protein phosphatase-6 > Regulatory subunits
- DNA repair and recombination proteins > Eukaryotic type > DSBR (double strand breaks repair) > Other DSBR factors > Protein phosphatase 6

Genes in model organisms
- Homo sapiens (human): ANKRD44
- Mus musculus (house mouse): Ankrd44
- Rattus norvegicus (rat): Ankrd44
- Danio rerio (zebrafish): ankrd44

References
- Stefansson B et al. Protein phosphatase 6 regulatory subunits composed of ankyrin repeat domains. Biochemistry 47:1442-51 (2008) doi:10.1021/bi7022877
